A drug group

Class:
  Antibacterial
  DG01966  Antitubercular
  Neuropsychiatric agent
  DG01568  MAO inhibitor
  DG01519  Non-selective monoamine oxidase inhibitor

The drug group described above: Isoniazid
KEGG drug group DG00642

Members:
  D00346  Isoniazid (JP18/USP/INN)  <JP/US>
  D01501  Isoniazid calcium pyruvinate (JAN)
  D02002  Isoniazid sodium methanesulfonate hydrate (JAN)  <JP>
  D09773  Isoniazid glucuronate sodium (JAN)

Comment:
  ATC code: J04AC01
